N-(1-Deoxy-D-fructos-1-yl)amine + Oxygen <=> 2-[(3S,4R,5R)-3,4,5,6-Tetrahydroxy-2-oxohexylidene]amine + Hydrogen peroxide
KEGG reaction R13024

Equation:
N-(1-Deoxy-D-fructos-1-yl)amine + Oxygen <=> 2-[(3S,4R,5R)-3,4,5,6-Tetrahydroxy-2-oxohexylidene]amine + Hydrogen peroxide

Compounds:
* Oxygen (C00007, O2)
* Hydrogen peroxide (C00027, H2O2)
* N-(1-Deoxy-D-fructos-1-yl)amine (C22523)
* 2-[(3S,4R,5R)-3,4,5,6-Tetrahydroxy-2-oxohexylidene]amine (C22524, C7H12NO5R)

Enzymes:
* fructosyl amine oxidase (glucosone-forming) (EC 1.5.3.25)

Comment:
* the first step of two-step reaction (see R13026, R13024+R13025)
